Curated chemical-gene interactions, Comparative Toxicogenomics Database
Organism: Rattus norvegicus

The compound results in increased expression of mRNA:
- Ephx1, Gsta2 (PMID 10190572)
- Gjb1, Gjb2 (PMID 8631141)
- Hmox1 (PMID 12420312)

The compound results in increased expression of protein:
- Cyp2e1, Ephx1, Gsta2 (PMID 10190572)
- Edn1 (PMID 9357851)

The compound results in decreased expression of mRNA:
- Bcl2 (PMID 10567332)
- Hmox1 (PMID 7862656)

The compound affects the expression of mRNA:
- Clu (PMID 7654323)
- Gck (PMID 9761743)

The compound results in decreased expression of protein:
- Hpse (PMID 16899518)

Interactions in context:
- the compound inhibits the reaction [Thioacetamide results in increased expression of ACTA2 protein] (PMID 11682029)
- the compound inhibits the reaction [Cisplatin results in increased expression of BAX protein] (PMID 18992762)
- the compound inhibits the reaction [Coal Ash results in increased expression of CCL2 mRNA] (PMID 14569496)
- the compound inhibits the reaction [Puromycin Aminonucleoside results in increased expression of CDKN1A protein] (PMID 17035936)
- the compound inhibits the reaction [Hydrogen Peroxide results in decreased expression of CKM mRNA] (PMID 9689591)
- the compound inhibits the reaction [Thioacetamide results in increased expression of COL1A1 protein] (PMID 11682029)
- the compound inhibits the reaction [Coal Ash results in increased expression of CXCL2 mRNA] (PMID 10484457, 14569496)
- the compound inhibits the reaction [Cisplatin results in increased activity of CXCL8 protein] (PMID 12684229)
- the compound inhibits the reaction [Cisplatin results in increased expression of FAS mRNA] (PMID 12684229)
- the compound inhibits the reaction [Cisplatin results in increased expression of FASLG mRNA] (PMID 12684229)
- the compound inhibits the reaction [Reactive Oxygen Species results in increased expression of HBEGF mRNA] (PMID 7635938)
- the compound inhibits the reaction [Phencyclidine results in increased expression of HMOX1 protein] (PMID 9875361)
- the compound promotes the reaction [Cisplatin results in increased expression of HMOX1 protein] (PMID 18992762)
- the compound promotes the reaction [Cisplatin results in increased expression of HSPD1 protein] (PMID 18992762)
- the compound inhibits the reaction [Coal Ash results in increased expression of IL6 mRNA] (PMID 10484457, 14569496)
- the compound inhibits the reaction [zinc chloride results in increased phosphorylation of MAPK3 protein] (PMID 21575692)
- the compound inhibits the reaction [Coal Ash results in increased expression of MMP7 mRNA] (PMID 14569496)
- the compound inhibits the reaction [Vanadium results in increased expression of NOS2 mRNA] (PMID 10484457)
- the compound inhibits the reaction [manganese chloride affects the localization of PRKCA protein] (PMID 17084486)
- the compound inhibits the reaction [zinc chloride affects the localization of and results in increased activity of PRKCA protein] (PMID 20800666)
- the compound inhibits the reaction [zinc chloride affects the localization of PRKCA protein] (PMID 21575692)
- the compound inhibits the reaction [manganese chloride results in increased expression of PTGS2 protein] (PMID 17084486)
- the compound inhibits the reaction [zinc chloride results in increased phosphorylation of RAF1 protein] (PMID 21575692)
- the compound inhibits the reaction [Manganese results in increased expression of SLC12A2 protein] (PMID 25817889)
- the compound inhibits the reaction [Manganese results in increased oxidation of SLC12A2 protein] (PMID 25817889)
- the compound inhibits the reaction [zinc chloride results in increased phosphorylation of SRC protein] (PMID 21575692)
- the compound inhibits the reaction [Lipopolysaccharides results in increased expression of TAC1 mRNA] (PMID 12738685)
- the compound inhibits the reaction [Thioacetamide results in increased expression of TIMP2 protein] (PMID 11682029)
- the compound inhibits the reaction [Cisplatin results in increased expression of TNF mRNA] (PMID 12684229)
- the compound inhibits the reaction [Coal Ash results in increased expression of TNF mRNA] (PMID 14569496)
- the compound inhibits the reaction [Puromycin Aminonucleoside results in increased expression of TP53 protein] (PMID 17035936)

Effects on cell and tissue processes:
- the compound inhibits the reaction [Puromycin Aminonucleoside results in increased apoptotic process], in Kidney Glomerulus, Epithelial Cells, Cells, Cultured (PMID 11170791)
- the compound inhibits the reaction [Manganese affects regulation of cell size], in Astrocytes, Cells, Cultured (PMID 25817889)

Compound: 1,3-dimethylthiourea (MeSH C038983)
